9 reactions in ModelSEED biochemistry, ordered through shared intermediates.

1. rxn45646 | unnamed reaction | 7 NADPH + 15 H+ + 3 Malonyl-CoA => 4 H2O + 7 NADP + 8 CoA + 8 CO2 + Protomycinolide IV
2. rxn43802 | unnamed reaction | dTDP-alpha-D-desosamine + Protomycinolide IV <=> H+ + dTDP + Mycinamicin VIII | dG'0 -4.8 +/- 0.7 kcal/mol (eQuilibrator)
3. rxn42120 | unnamed reaction | NADPH + O2 + H+ + Mycinamicin VIII => H2O + NADP + Mycinamicin VII
4. rxn48415 | unnamed reaction | dTDP-6-deoxy-D-allose + Mycinamicin VII <=> H+ + dTDP + Mycinamicin VI | dG'0 -5.5 +/- 0.7 kcal/mol (eQuilibrator)
5. rxn16663 | S-adenosyl-L-methionine:mycinamicin VI 2''-O-methyltransferase | S-Adenosyl-L-methionine + Mycinamicin VI <=> S-Adenosyl-homocysteine + H+ + Mycinamicin III | EC 2.1.1.238
6. rxn16664 | S-adenosyl-L-methionine:mycinamicin III 3''-O-methyltransferase | S-Adenosyl-L-methionine + Mycinamicin III <=> S-Adenosyl-homocysteine + H+ + Mycinamicin IV | EC 2.1.1.237
7. rxn40530 | unnamed reaction | NADPH + O2 + H+ + Mycinamicin IV => H2O + NADP + mycinamicin I | EC 1.14.13.-
8. rxn43347 | unnamed reaction | NADPH + O2 + H+ + Mycinamicin IV => H2O + NADP + Mycinamicin V
9. rxn44210 | unnamed reaction | NADPH + O2 + H+ + Mycinamicin V => H2O + NADP + Mycinamicin II

The MetaCyc pathway above is mycinamicin biosynthesis.
Classes: Macrolide Antibiotic Biosynthesis; Antibiotic Biosynthesis; Secondary Metabolite Biosynthesis